PON2 (paraoxonase 2)
Signalling relations curated in SPIKE. Organism: Homo sapiens.

- Interacts with: RUVBL2 (IP) [PMID 17353931]